Curated chemical-gene interactions, Comparative Toxicogenomics Database
Organism: Cricetulus griseus

The compound results in increased mutagenesis of exon:
- HPRT1 (PMID 12521305)

The compound results in increased mutagenesis of gene SNP:
- HPRT1 (PMID 12521305)

Interactions in context:
- FANCG gene mutant form results in increased susceptibility to the compound (PMID 11751423)

Compound: diepoxybutane (MeSH C007366)
